Voltage-dependent L-type calcium channel

Organism: Homo sapiens

Regulation
Voltage-dependent L-type calcium channel activates (+) Cadmium
Cadmium activates (+) Voltage-dependent L-type calcium channel
Calcium activates (+) Voltage-dependent L-type calcium channel
Voltage-dependent L-type calcium channel activates (+) Protein kinase C complex

Subunits
Voltage-dependent L-type calcium channel subunit alpha-1D (CACNA1D, UniProt Q01668). Voltage-sensitive calcium channels (VSCC) mediate the entry of calcium ions into excitable cells and are also involved in a variety of calcium-dependent processes, including muscle contraction, hormone or neurotransmitter release, gene expression, cell motility, cell division and cell death. The isoform alpha-1D gives rise to L-type calcium currents. Long-lasting (L-type) calcium channels belong to the 'high-voltage activated' (HVA) group. They are blocked by dihydropyridines (DHP), phenylalkylamines, benzothiazepines, and by omega-agatoxin-IIIA (omega-Aga-IIIA). They are however insensitive to omega-conotoxin- GVIA (omega-CTx-GVIA) and omega-agatoxin-IVA (omega-Aga-IVA)
Voltage-dependent L-type calcium channel subunit alpha-1S (CACNA1S, UniProt Q13698). Voltage-sensitive calcium channels (VSCC) mediate the entry of calcium ions into excitable cells and are also involved in a variety of calcium-dependent processes, including muscle contraction, hormone or neurotransmitter release, gene expression, cell motility, cell division and cell death. The isoform alpha-1S gives rise to L-type calcium currents. Long-lasting (L-type) calcium channels belong to the 'high-voltage activated' (HVA) group. They are blocked by dihydropyridines (DHP), phenylalkylamines, benzothiazepines, and by omega-agatoxin-IIIA (omega-Aga-IIIA). They are however insensitive to omega-conotoxin- GVIA (omega-CTx-GVIA) and omega-agatoxin-IVA (omega-Aga-IVA). Calcium channels containing the alpha-1S subunit play an important role in excitation-contraction coupling in skeletal muscle
Voltage-dependent L-type calcium channel subunit alpha-1F (CACNA1F, UniProt O60840). Voltage-sensitive calcium channels (VSCC) mediate the entry of calcium ions into excitable cells and are also involved in a variety of calcium-dependent processes, including muscle contraction, hormone or neurotransmitter release, gene expression, cell motility, cell division and cell death. The isoform alpha-1F gives rise to L-type calcium currents. Long-lasting (L-type) calcium channels belong to the 'high-voltage activated' (HVA) group. They are blocked by dihydropyridines (DHP), phenylalkylamines, benzothiazepines, and by omega-agatoxin-IIIA (omega-Aga-IIIA). They are however insensitive to omega-conotoxin- GVIA (omega-CTx-GVIA) and omega-agatoxin-IVA (omega-Aga-IVA)
Voltage-dependent L-type calcium channel subunit alpha-1C (CACNA1C, UniProt Q13936). Voltage-sensitive calcium channels (VSCC) mediate the entry of calcium ions into excitable cells and are also involved in a variety of calcium-dependent processes, including muscle contraction, hormone or neurotransmitter release, gene expression, cell motility, cell division and cell death. The isoform alpha-1C gives rise to L-type calcium currents. Long-lasting (L-type) calcium channels belong to the 'high-voltage activated' (HVA) group. They are blocked by dihydropyridines (DHP), phenylalkylamines, benzothiazepines, and by omega-agatoxin-IIIA (omega-Aga-IIIA). They are however insensitive to omega-conotoxin- GVIA (omega-CTx-GVIA) and omega-agatoxin-IVA (omega-Aga-IVA). Calcium channels containing the alpha-1C subunit play an important role in excitation-contraction coupling in the heart. The various isoforms display marked differences in the sensitivity to DHP compounds. Binding of calmodulin or CABP1 at the same regulatory sites results in an opposit effects on the channel function